One subsystem of OptFlux repository model AraGEM, a genome-scale metabolic model of Arabidopsis thaliana: 12 reactions and 14 genes.

1. NADH-cytochrome b5 reductase, EC 1.6.2.2
   NADH + 2 Ferricytochrome b5 + H+_c → NAD+ + 2 Ferrocytochrome b5  (cytosol)
   Genes: CBR

2. glucosamine--fructose-6-phosphate aminotransferase [isomerizing], putative / hexosephosphate aminotransferase, putative / glucosamine-6-phosphate synthase, putative / D-fructose-6-phosphate amidotransferase, putative / GLCN6P synthase, putative, EC 2.6.1.16
   L-Glutamine_c + D-Fructose 6-phosphate ⇌ L-Glutamate_c + D-Glucosamine 6-phosphate  (cytosol)

3. GCN5-related N-acetyltransferase (GNAT) family, EC 2.3.1.4
   Acetyl-CoA + D-Glucosamine 6-phosphate ⇌ CoA_c + N-Acetyl-D-glucosamine 6-phosphate  (cytosol)
   Genes: GNA1

4. N-acetylglucosamine-phosphate mutase, EC 5.4.2.3
   N-Acetyl-D-glucosamine 6-phosphate ⇌ N-Acetyl-D-glucosamine 1-phosphate  (cytosol)
   Genes: DRT101

5. UDP-N-acetylglucosamine pyrophosphorylase-related, EC 2.7.7.23
   UTP_c + N-Acetyl-D-glucosamine 1-phosphate ⇌ Pyrophosphate_c + UDP-N-acetyl-D-glucosamine  (cytosol)
   Genes: GlcNAc1pUT1

6. UDP-N-acetylglucosamine pyrophosphorylase-related, EC 2.7.7.23
   UTP_c + N-Acetyl-alpha-D-glucosamine 1-phosphate ⇌ Pyrophosphate_c + UDP-N-acetyl-D-glucosamine  (cytosol)
   Genes: GlcNAc1pUT1

7. DRT101 (DNA-DAMAGE-REPAIR/TOLERATION 101); intramolecular transferase, phosphotransferases, EC 5.4.2.3
   N-Acetyl-D-glucosamine 6-phosphate ⇌ N-Acetyl-alpha-D-glucosamine 1-phosphate  (cytosol)
   Genes: DRT101

8. hexokinase, putative, EC 2.7.1.8
   ATP_c + D-Glucosamine → ADP_c + D-Glucosamine 6-phosphate  (cytosol)

9. glycosyl hydrolase family 20 protein, EC 3.2.1.52
   Chitobiose + H2O_c → 2 N-Acetyl-D-glucosamine  (cytosol)
   Genes: HEXO2 or HEXO1

10. basic endochitinase, EC 3.2.1.14
   Chitin + H2O_c → N-Acetyl-D-glucosamine + Chitin  (cytosol)
   Genes: HCHIB or EP3 or CHIA

11. basic endochitinase, EC 3.2.1.14
   Chitin + H2O_c → N-Acetyl-D-glucosaminide + Chitin  (cytosol)
   Genes: HCHIB or EP3 or CHIA

12. glycosyl hydrolase family 1 protein / beta-glucosidase, putative (BG1), EC 3.2.1.-
   D-Glucosamine + D-Glucosaminide → D-Glucosaminide + H2O_c  (cytosol)
   Genes: ISA1 or BGLU27 or ISA3 or BGLU31 or BGLU32

Genes: HEXO2, HEXO1, CBR, GlcNAc1pUT1, HCHIB, EP3, CHIA, ISA1, BGLU27, ISA3, BGLU31, BGLU32, GNA1, DRT101

Subsystem: Aminosugars metabolism